Transcription factor: IL4R (interleukin 4 receptor)
Species: Homo sapiens
Database: OmniPath curated transcription factor targets

Targets, with the resources that list them (1):
- STAT5A (signal transducer and activator of transcription 5A): KEGG
